Pathway figure: The role of renal dipeptidyl peptidase-4 in kidney disease: renal effects of dipeptidyl peptidase-4 inhibitors with a focus on linagliptin
Paper: The role of renal dipeptidyl peptidase-4 in kidney disease: renal effects of dipeptidyl peptidase-4 inhibitors with a focus on linagliptin. Keizo Kanasaki. Clin Sci (Lond). 2018 Feb 28;132(4):489-507. PMC5828949, F2
Possible Homo sapiens genes, matched automatically to the figure's text: FGFR1, DPP4, SMAD3, TGFBR1
Possible Mus musculus genes, matched automatically to the figure's text: Fgfr1, Smad3, Tgfbr1

Caption: DPP-4 inhibition suppresses the TGF-β signaling pathway, resulting in the induction of miR-29. miR-29 could suppress DPP-4, integrin β1, and interferon-γ. Suppression of interferon-γ results in the induction of FGFR1; subsequently, miR-let-7 is induced. Increased levels of miR-let-7 are associated with suppression of the TGF-β receptor-1, resulting in much higher induction of miR-29s. Therefore, miR-29 and miR-let-7 comprise positive feedback loops of anti-EndMT programs. Abbreviations: IFN-γ, interferon-γ; INTβ1, integrin β1. Republished with permission of Wolters Kluwer from Takagaki et al. [19]. http://journals.lww.com/co-nephrolhypertens/Abstract/2017/01000/Dipeptidyl_peptidase_4_inhibition_and.11.aspx
